Relations of Homo sapiens DYRK1B in HumanCyc, through Pathway Commons
These relations were computed from reaction records, so a cited paper may support only one of the underlying steps.

DYRK1B catalyses a step that follows the step catalysed by OGA [PMID 11788610].
DYRK1B controls consumption of Protein serine.